MNXR143741: hydroxymandelonitrile glucosyltransferase

Reaction: UDP (MNXM1102128) + H(+) (MNXM1) + taxiphyllin (MNXM735838) = UDP-alpha-D-glucose (MNXM1364019) + (R)-4-hydroxymandelonitrile (MNXM97276)
Mass and charge balanced.
EC numbers: 2.4.1.178 (hydroxymandelonitrile glucosyltransferase)

The same reaction in each source database:
- MetaCyc 2.4.1.178-RXN: UDP-alpha-D-glucose + (R)-4-hydroxymandelonitrile => H+ + taxiphyllin + UDP
- ModelSEED rxn43840: UDP-glucose + (R)-4-hydroxymandelonitrile = UDP + Taxiphyllin
